EPSTI1 (Homo sapiens): relations recorded in Comparative Toxicogenomics Database
This database curates links between chemicals and genes. Its gene-to-gene pairs are inferred by rule, often only because both genes are linked to the same chemical, so the cited papers may not show a direct effect.

EPSTI1 has its expression controlled by IFNA1 [PMID 20370541]; IFNA13 [PMID 20370541]; NOG [PMID 27188386].
EPSTI1 is affected by (-)-demecolcine [PMID 23649840]; (-)-epigallocatechin 3-gallate [PMID 22079256]; Arsenic Trioxide [PMID 20458559]; N(alpha)-methyl-L-tryptophan [PMID 31054353]; S-(1,2-dichlorovinyl)-L-cysteine [PMID 35811015]; Vincristine [PMID 23649840]; aflatoxin B1 [PMID 30157460]; all-trans-retinoic acid [PMID 33167477]; benzo[a]pyrene [PMID 27901495]; bis(2-ethylhexyl) phthalate [PMID 31163220]; bisphenol A [PMID 25181051, 27685785, 28505145, 31601247, 34947998]; calcitriol [PMID 26485663]; carbamazepine [PMID 25979313]; chromium(6+) [PMID 30690063]; cyclosporin A [PMID 27989131]; dinophysistoxin 1 [PMID 28939011]; dorsomorphin [PMID 27188386]; ethyl methanesulfonate [PMID 23649840]; formaldehyde [PMID 23649840]; hydrogen peroxide [PMID 20044591]; lipopolysaccharide [PMID 35811015]; mercury dibromide [PMID 26272509, 27188386]; methylmercury chloride [PMID 23179753]; nickel atom [PMID 24768652, 25583101]; panobinostat [PMID 26272509, 27188386].
EPSTI1 is affected by phenylmercury acetate [PMID 26272509, 27188386]; potassium chromate [PMID 22079256, 22714537]; silicon dioxide [PMID 23806026]; sodium arsenite [PMID 34032870]; sunitinib [PMID 31533062]; temozolomide [PMID 31758290]; trichostatin A [PMID 24935251, 26272509, 27188386]; valproic acid [PMID 23179753, 24383497, 24935251, 26272509, 27188386, 28001369 and 1 more]; zidovudine [PMID 20370541]; zoledronic acid [PMID 24714768].